NME4: innate immunity interactions
Curated in InnateDB. Organism: Homo sapiens.

BMI1 interacts with NME4 (physical association). coimmunoprecipitation, epithelial cell, prostate gland, PMID 24457600